MNXR123549: cis,cis-Delta21,39-C58:2-[acp] methyltransferase-hydroxylase

Reaction: S-adenosyl-L-homocysteine (MNXM1102167) + H(+) (MNXM1) + a cis-delta21-39-hydroxy-40-methyl-C59:1-[acp] (MNXM8436) = a cis,cis-delta21,39-C58:2-[acp] (MNXM11043) + S-adenosyl-L-methionine (MNXM1363767) + H2O (WATER)
Mass and charge balanced.
EC numbers: 2.1.1

The same reaction in each source database:
- MetaCyc RXN1G-3613 (cis,cis-Delta21,39-C58:2-[acp] methyltransferase-hydroxylase): S-adenosyl-L-methionine + a cis,cis-delta21,39-C58:2-[acp] + H2O => a cis-delta21-39-hydroxy-40-methyl-C59:1-[acp] + S-adenosyl-L-homocysteine + H+
- ModelSEED rxn42661 (cis,cis-delta21,39-C58:2-[acp] methyltransferase-hydroxylase): H2O + S-Adenosyl-L-methionine + a cis,cis-delta21,39-C58:2-[acp] = S-Adenosyl-homocysteine + H+ + a cis-delta21-39-hydroxy-40-methyl-C59:1-[acp]
